# rhsE-ydcD

Organism: Escherichia coli K-12 MG1655
Source: RegulonDB 14.5
Location: 1527890-1530404, forward strand
Promoter sequences: the transcription start is the capital letter

Genes in order:
1. rhsE (b1456): RhsE protein in rhs element
2. ydcD (b1457): uncharacterized protein YdcD

Transcription units:
- rhsE, ydcD. Weak evidence.
